# SLC4A1 (solute carrier family 4 member 1 (Diego blood group))

Organism: Homo sapiens
Source: PhosphoSitePlus regulatory sites

Modified sites with a known effect (4):
- Y8 phosphorylation: MEELQDDyEDMMEEN | function: molecular association, regulation | protein binding: LYN (induced); ANK1 (disrupted) | PMID 10942405; 27856737
- Y21 phosphorylation: ENLEQEEyEDPDIPE | function: molecular association, regulation | protein binding: LYN (induced); ANK1 (disrupted) | PMID 10942405; 27856737
- Y359 phosphorylation: AKPDSSFyKGLDLNG | function: activity, induced; molecular association, regulation; intracellular localization; phosphorylation | protein binding: SHP-2 (induced) | note: induces capacitation, AR and viability | PMID 12070037; 15649129; 18827007; 32411010; 32517126
- Y904 phosphorylation: EEEGRDEyDEVAMPV | function: intracellular localization | PMID 15649129

Protein type: Membrane protein, integral; Membrane protein, multi-pass; Transporter; Transporter, SLC family
UniProt: P02730
